BioModels BIOMD0000000437: Tseng2012 - Circadian clock of N.crassa

Organism: Neurospora crassa
Publication: PMID 22496627
Annotated as: GO:0010378

Tseng2012 - Circadian clock of N.crassa
A comprehensive model of the circardian clock of fungal Neurospora crassa , which encompasses existing knowledge of the biochemistry of Neurospora clock, is described by Tseng et al. (2012). The model is validated against a wide range of experimental phenotypes and has been used to investigate possible molecular explanations of temperature compensation.
This model is described in the article:
Comprehensive modelling of the Neurospora circadian clock and its temperature compensation.
Tseng YY, Hunt SM, Heintzen C, Crosthwaite SK, Schwartz JM
PLoS Comput. Biol. [2012 ; Volume: 8 (Issue: 3 )] Page info: e1002437
Abstract:
Circadian clocks provide an internal measure of external time allowing organisms to anticipate and exploit predictable daily changes in the environment. Rhythms driven by circadian clocks have a temperature compensated periodicity of approximately 24 hours that persists in constant conditions and can be reset by environmental time cues. Computational modelling has aided our understanding of the molecular mechanisms of circadian clocks, nevertheless it remains a major challenge to integrate the large number of clock components and their interactions into a single, comprehensive model that is able to account for the full breadth of clock phenotypes. Here we present a comprehensive dynamic model of the Neurospora crassa circadian clock that incorporates its key components and their transcriptional and post-transcriptional regulation. The model accounts for a wide range of clock characteristics including: a periodicity of 21.6 hours, persistent oscillation in constant conditions, arrhythmicity in constant light, resetting by brief light pulses, and entrainment to full photoperiods. Crucial components influencing the period and amplitude of oscillations were identified by control analysis. Furthermore, simulations enabled us to propose a mechanism for temperature compensation, which is achieved by simultaneously increasing the translation of frq RNA and decreasing the nuclear import of FRQ protein.
Figure 3 of the reference publication has been reproduced using Copasi 4.8 (Build 35).

Compartments: default (size 1); Cytoplasm (size 1); Nucleus (size 1)

Species
- L_WCC [Nucleus]: protein; initial 0; UniProt Q01371 wc-1; UniProt P78714 wc-2
- L_WCCVVDn [Nucleus]: complex; initial 0; UniProt Q01371 wc-1; UniProt P78714 wc-2
- Period [default]: unknown; initial 0
- T [default]: unknown; initial 0
- VVDc [Cytoplasm]: protein; initial 0
- VVDn [Nucleus]: protein; initial 0
- WC1c [Cytoplasm]: protein; initial 0.039; UniProt Q01371 wc-1
- WC2c [Cytoplasm]: protein; initial 6.11815; UniProt P78714 wc-2
- X [default]: unknown; initial 0
- Y [default]: unknown; initial 0
- active_hypoWCCn [Nucleus]: protein; initial 0.05281
- c_hypoFRQ_to_hyperFRQ [default]: unknown; initial 0
- cycle [default]: unknown; initial 0
- degraded_L_WCCCVVDn [Nucleus]: degraded; initial 0
- degraded_VVDc [Cytoplasm]: degraded; initial 0
- degraded_VVDn [Nucleus]: degraded; initial 0
- degraded_WC1c [Cytoplasm]: degraded; initial 0
- degraded_WC2c [Cytoplasm]: degraded; initial 0
- degraded_active_hypoWCCn [Nucleus]: degraded; initial 0
- degraded_frq_mRNA [Cytoplasm]: degraded; initial 0
- degraded_hyperFFCn [Nucleus]: degraded; initial 0
- degraded_hyperFRQc [Cytoplasm]: degraded; initial 0
- degraded_hyperWCCc [Cytoplasm]: degraded; initial 0
- degraded_hyperWCCn [Nucleus]: degraded; initial 0
- degraded_vvd_mRNA [Cytoplasm]: degraded; initial 0
- degraded_wc1_mRNA [Cytoplasm]: degraded; initial 0
- degraded_wc2_mRNA [Cytoplasm]: degraded; initial 0
- frq_gene [Nucleus]: gene; initial 1; fixed
- frq_level_A [default]: unknown; initial 0; UniProt P19970 frq
- frq_mRNA [Cytoplasm]: rna; initial 0.22321; CHEBI:33699; UniProt P19970 frq
- hyperFRQc (phosphorylated, phosphorylated, phosphorylated, phosphorylated, phosphorylated) [Cytoplasm]: protein; initial 0.368117
- hyperFRQn (phosphorylated, phosphorylated, phosphorylated, phosphorylated, phosphorylated) [Nucleus]: protein; initial 0.07298; UniProt P19970 frq
- hyperWCCc (phosphorylated, phosphorylated, phosphorylated) [Cytoplasm]: protein; initial 0.496374; UniProt Q01371 wc-1; UniProt P78714 wc-2
- hyperWCCn (phosphorylated, phosphorylated, phosphorylated) [Nucleus]: protein; initial 0.15732; UniProt Q01371 wc-1; UniProt P78714 wc-2
- hypoFRQc (phosphorylated, phosphorylated) [Cytoplasm]: protein; initial 0.619449; UniProt P19970 frq
- hypoFRQn (phosphorylated, phosphorylated) [Nucleus]: protein; initial 0.394774; UniProt P19970 frq
- hypoWCCc (phosphorylated) [Cytoplasm]: protein; initial 0.4285; UniProt Q01371 wc-1; UniProt P78714 wc-2
- hypoWCCn (phosphorylated) [Nucleus]: protein; initial 0.47086; UniProt Q01371 wc-1; UniProt P78714 wc-2
- n_hypoFRQ_to_hyperFRQ [default]: unknown; initial 0
- time [default]: unknown; initial 0
- total_FRQ [default]: unknown; initial 0; UniProt P19970 frq
- total_FRQc [default]: unknown; initial 0; UniProt P19970 frq
- total_FRQn [default]: unknown; initial 0; UniProt P19970 frq
- total_VVD [default]: unknown; initial 0
- total_WC1 [default]: unknown; initial 0; UniProt Q01371 wc-1
- total_WC2 [default]: unknown; initial 0; UniProt P78714 wc-2
- total_WCCn [default]: unknown; initial 0; UniProt Q01371 wc-1; UniProt P78714 wc-2
- total_hyper_FRQ [default]: unknown; initial 0; UniProt P19970 frq
- total_hypoWCC [default]: unknown; initial 0; UniProt Q01371 wc-1; UniProt P78714 wc-2
- total_hypo_FRQ [default]: unknown; initial 0; UniProt P19970 frq
- vvd_gene [Nucleus]: gene; initial 1
- vvd_mRNA [Cytoplasm]: rna; initial 0
- wc1_gene [Nucleus]: gene; initial 1; fixed
- wc1_mRNA [Cytoplasm]: rna; initial 0.5218
- wc2_gene [Nucleus]: gene; initial 1; fixed
- wc2_mRNA [Cytoplasm]: rna; initial 0.636098
- line [default]: unknown; initial 1.8728
- line2 [default]: unknown; initial 0.985
- line3 [default]: unknown; initial 1.67
- total_hyperWCC [default]: unknown; initial 0; UniProt Q01371 wc-1; UniProt P78714 wc-2
- hyper_hypo_WCC [default]: symbol s61; unknown; initial 0; UniProt Q01371 wc-1; UniProt P78714 wc-2

Reactions
1. Time (unknown transition): 0 time [default] => T [default]
   rate = 1
2. re01 (transcription): 0 frq_gene [Nucleus] => frq_mRNA [Cytoplasm]
   catalysts: active_hypoWCCn [Nucleus], L_WCC [Nucleus]
   rate = kmax_frq * active_hypoWCCn^A_active_hypoWCCn_frq / (Km_frq^A_active_hypoWCCn_frq + active_hypoWCCn^A_active_hypoWCCn_frq) + kadd_light_frq * L_WCC
3. re02 (transcription): 0 wc1_gene [Nucleus] => wc1_mRNA [Cytoplasm]
   catalysts: active_hypoWCCn [Nucleus], L_WCC [Nucleus]
   rate = k_min_wc1 + kadd_wc1 * active_hypoWCCn + kadd_L_wc1 * L_WCC
4. re03 (transcription): 0 wc2_gene [Nucleus] => wc2_mRNA [Cytoplasm]
   catalysts: hypoFRQn (phosphorylated, phosphorylated) [Nucleus]
   inhibitors: hypoWCCn (phosphorylated) [Nucleus]
   rate = kmax_wc2 * 1 / (1 + hypoWCCn * ki_wc2_transcription) + hypoFRQn * kadd_wc2_transcription_hypoFRQn
5. re04 (transcription): 0 vvd_gene [Nucleus] => vvd_mRNA [Cytoplasm]
   catalysts: L_WCC [Nucleus]
   rate = kadd_vvd_light_mRNA * L_WCC
6. re05 (translation): 0 frq_mRNA [Cytoplasm] => hypoFRQc (phosphorylated, phosphorylated) [Cytoplasm]
   modifier: frq_mRNA [Cytoplasm]
   rate = frq_mRNA * k_hypoFRQc
7. re06 (translation): 0 wc1_mRNA [Cytoplasm] => WC1c [Cytoplasm]
   modifier: wc1_mRNA [Cytoplasm]
   rate = k_WC1c * wc1_mRNA
8. re07 (translation): 0 wc2_mRNA [Cytoplasm] => WC2c [Cytoplasm]
   modifier: wc2_mRNA [Cytoplasm]
   rate = wc2_mRNA * k_WC2c
9. re08 (translation): 0 vvd_mRNA [Cytoplasm] => VVDc [Cytoplasm]
   modifier: vvd_mRNA [Cytoplasm]
   rate = k_VVDc * vvd_mRNA
10. re09: frq_mRNA [Cytoplasm] => 0 degraded_frq_mRNA [Cytoplasm]
   catalysts: hypoFRQc (phosphorylated, phosphorylated) [Cytoplasm]
   modifier: frq_mRNA [Cytoplasm]
   rate = frq_mRNA * (kd_frq + hypoFRQc * kdfrq_hypoFRQc)
11. re10: wc1_mRNA [Cytoplasm] => 0 degraded_wc1_mRNA [Cytoplasm]
   modifier: wc1_mRNA [Cytoplasm]
   rate = wc1_mRNA * kd_wc1
12. re11: wc2_mRNA [Cytoplasm] => 0 degraded_wc2_mRNA [Cytoplasm]
   modifier: wc2_mRNA [Cytoplasm]
   rate = wc2_mRNA * kd_wc2
13. re12: vvd_mRNA [Cytoplasm] => 0 degraded_vvd_mRNA [Cytoplasm]
   modifier: vvd_mRNA [Cytoplasm]
   rate = kd_vvd_mRNA * vvd_mRNA
14. re13 (heterodimer association): WC1c [Cytoplasm] + WC2c [Cytoplasm] => hypoWCCc (phosphorylated) [Cytoplasm]
   modifiers: WC1c [Cytoplasm], WC2c [Cytoplasm]
   rate = WC1c * WC2c * k_hypoWCCc
15. re14 (transport): hypoFRQc (phosphorylated, phosphorylated) [Cytoplasm] => hypoFRQn (phosphorylated, phosphorylated) [Nucleus]
   modifier: hypoFRQc (phosphorylated, phosphorylated) [Cytoplasm]
   rate = kin_hypoFRQc * hypoFRQc
16. re15 (transport): hypoWCCc (phosphorylated) [Cytoplasm] => hypoWCCn (phosphorylated) [Nucleus]
   modifier: hypoWCCc (phosphorylated) [Cytoplasm]
   rate = hypoWCCc * kin_hypoWCCc
17. re16 (transport): VVDc [Cytoplasm] => VVDn [Nucleus]
   modifier: VVDc [Cytoplasm]
   rate = kin_VVDc * VVDc
18. re17 (transport): hypoFRQn (phosphorylated, phosphorylated) [Nucleus] => hypoFRQc (phosphorylated, phosphorylated) [Cytoplasm]
   modifier: hypoFRQn (phosphorylated, phosphorylated) [Nucleus]
   rate = hypoFRQn * kout_hypoFRQn
19. re18 (transport): hyperFRQn (phosphorylated, phosphorylated, phosphorylated, phosphorylated, phosphorylated) [Nucleus] => hyperFRQc (phosphorylated, phosphorylated, phosphorylated, phosphorylated, phosphorylated) [Cytoplasm]
   modifier: hyperFRQn (phosphorylated, phosphorylated, phosphorylated, phosphorylated, phosphorylated) [Nucleus]
   rate = hyperFRQn * kout_hyperFRQn
20. re19 (transport): hyperWCCn (phosphorylated, phosphorylated, phosphorylated) [Nucleus] => hyperWCCc (phosphorylated, phosphorylated, phosphorylated) [Cytoplasm]
   modifier: hyperWCCn (phosphorylated, phosphorylated, phosphorylated) [Nucleus]
   rate = hyperWCCn * kout_hyperWCCn
21. re20: hypoFRQc (phosphorylated, phosphorylated) [Cytoplasm] => hyperFRQc (phosphorylated, phosphorylated, phosphorylated, phosphorylated, phosphorylated) [Cytoplasm]
   modifier: hypoFRQc (phosphorylated, phosphorylated) [Cytoplasm]
   rate = hypoFRQc * kp_hypoFRQc
22. re21: hypoFRQn (phosphorylated, phosphorylated) [Nucleus] => hyperFRQn (phosphorylated, phosphorylated, phosphorylated, phosphorylated, phosphorylated) [Nucleus]
   modifier: hypoFRQn (phosphorylated, phosphorylated) [Nucleus]
   rate = hypoFRQn * kp_hypoFRQn
23. re22: hypoWCCc (phosphorylated) [Cytoplasm] => hyperWCCc (phosphorylated, phosphorylated, phosphorylated) [Cytoplasm]
   modifier: hypoWCCc (phosphorylated) [Cytoplasm]
   rate = hypoWCCc * kp_hypoWCCc
24. re23: hypoWCCn (phosphorylated) [Nucleus] => hyperWCCn (phosphorylated, phosphorylated, phosphorylated) [Nucleus]
   catalysts: hypoFRQn (phosphorylated, phosphorylated) [Nucleus]
   modifier: hypoWCCn (phosphorylated) [Nucleus]
   rate = kmaxp_hypoWCCn * hypoWCCn * hypoFRQn^I_hypoFRQn_hyperWCCn / (Kmp_hypoFRQn_hyperWCCn^I_hypoFRQn_hyperWCCn + hypoFRQn^I_hypoFRQn_hyperWCCn)
25. re24: hyperWCCc (phosphorylated, phosphorylated, phosphorylated) [Cytoplasm] => hypoWCCc (phosphorylated) [Cytoplasm]
   modifier: hyperWCCc (phosphorylated, phosphorylated, phosphorylated) [Cytoplasm]
   rate = hyperWCCc * kdp_hyperWCCc
26. re25: hypoWCCn (phosphorylated) [Nucleus] => active_hypoWCCn [Nucleus]
   modifier: hypoWCCn (phosphorylated) [Nucleus]
   rate = hypoWCCn * kact_hypoWCCn
27. re26: hypoWCCn (phosphorylated) [Nucleus] => L_WCC [Nucleus]
   modifier: hypoWCCn (phosphorylated) [Nucleus]
   rate = kact_L_WCC * hypoWCCn
28. re27 (heterodimer association): VVDn [Nucleus] + L_WCC [Nucleus] => L_WCCVVDn [Nucleus]
   modifiers: VVDn [Nucleus], L_WCC [Nucleus]
   rate = VVDn * L_WCC * k_WCCVVD
29. re28 (dissociation): L_WCCVVDn [Nucleus] => hypoWCCn (phosphorylated) [Nucleus] + VVDn [Nucleus]
   modifier: L_WCCVVDn [Nucleus]
   rate = L_WCCVVDn * k_dis_WCCVVD
30. re29: hyperFRQc (phosphorylated, phosphorylated, phosphorylated, phosphorylated, phosphorylated) [Cytoplasm] => 0 degraded_hyperFRQc [Cytoplasm]
   modifier: hyperFRQc (phosphorylated, phosphorylated, phosphorylated, phosphorylated, phosphorylated) [Cytoplasm]
   rate = hyperFRQc * kd_hyperFRQc
31. re30: hyperFRQn (phosphorylated, phosphorylated, phosphorylated, phosphorylated, phosphorylated) [Nucleus] => 0 degraded_hyperFFCn [Nucleus]
   modifier: hyperFRQn (phosphorylated, phosphorylated, phosphorylated, phosphorylated, phosphorylated) [Nucleus]
   rate = hyperFRQn * kd_hyperFRQn
32. re31: WC1c [Cytoplasm] => 0 degraded_WC1c [Cytoplasm]
   modifier: WC1c [Cytoplasm]
   rate = WC1c * kd_WC1c
33. re32: WC2c [Cytoplasm] => 0 degraded_WC2c [Cytoplasm]
   modifier: WC2c [Cytoplasm]
   rate = WC2c * kd_WC2c
34. re33: hyperWCCc (phosphorylated, phosphorylated, phosphorylated) [Cytoplasm] => 0 degraded_hyperWCCc [Cytoplasm]
   modifier: hyperWCCc (phosphorylated, phosphorylated, phosphorylated) [Cytoplasm]
   rate = hyperWCCc * kd_hyperWCCc
35. re34: hyperWCCn (phosphorylated, phosphorylated, phosphorylated) [Nucleus] => 0 degraded_hyperWCCn [Nucleus]
   modifier: hyperWCCn (phosphorylated, phosphorylated, phosphorylated) [Nucleus]
   rate = hyperWCCn * kd_hyperWCCn
36. re35: active_hypoWCCn [Nucleus] => 0 degraded_active_hypoWCCn [Nucleus]
   modifier: active_hypoWCCn [Nucleus]
   rate = active_hypoWCCn * kd_active_hypoWCCn
37. re36: L_WCC [Nucleus] => 0 degraded_L_WCCCVVDn [Nucleus]
   modifier: L_WCC [Nucleus]
   rate = L_WCC * kd_L_WCC
38. re37: VVDc [Cytoplasm] => 0 degraded_VVDc [Cytoplasm]
   modifier: VVDc [Cytoplasm]
   rate = VVDc * kd_VVDc
39. re38: VVDn [Nucleus] => 0 degraded_VVDn [Nucleus]
   modifier: VVDn [Nucleus]
   rate = VVDn * kd_VVDn
40. re39: L_WCCVVDn [Nucleus] => 0 degraded_L_WCCCVVDn [Nucleus]
   modifier: L_WCCVVDn [Nucleus]
   rate = L_WCCVVDn * kd_WCCVVD

Rules and equations
- total_FRQ = hypoFRQc + hyperFRQc + hypoFRQn + hyperFRQn
- total_WC1 = WC1c + hypoWCCc + hyperWCCc + hypoWCCn + hyperWCCn + active_hypoWCCn + L_WCC + L_WCCVVDn
- total_FRQc = hypoFRQc + hyperFRQc
- total_FRQn = hypoFRQn + hyperFRQn
- total_hypo_FRQ = hypoFRQn + hypoFRQc
- total_hyper_FRQ = hyperFRQn + hyperFRQc
- c_hypoFRQ_to_hyperFRQ = hypoFRQc / hyperFRQc
- n_hypoFRQ_to_hyperFRQ = hypoFRQn / hyperFRQn
- total_VVD = VVDn + VVDc + L_WCCVVDn
- Period = Y - X
- total_WC2 = WC2c + hypoWCCc + hypoWCCn + hyperWCCn + hyperWCCc + active_hypoWCCn + L_WCC
- total_hypoWCC = hypoWCCc + hypoWCCn
- total_WCCn = hypoWCCn + hyperWCCn + active_hypoWCCn + L_WCC
- total_hyperWCC = hyperWCCn + hyperWCCc
- s61 = total_hyperWCC / total_hypoWCC

Parameters
kmax_frq (k_01) = 7.3 substance; Km_frq (K_01) = 0.1 substance; A_active_hypoWCCn_frq (H_01) = 4 substance; k_hypoFRQc (k_05) = 0.19 substance; kin_hypoFRQc (k_14) = 0.1 substance; k_WC1c (k_06) = 0.226 substance; k_WC2c (k_07) = 1 substance; k_hypoWCCc (k_13) = 0.472 substance; kmaxp_hypoWCCn (k_23) = 0.6 substance; Kmp_hypoFRQn_hyperWCCn (K_02) = 0.475 substance; I_hypoFRQn_hyperWCCn (H_02) = 12 substance; kd_active_hypoWCCn (k_35) = 1.29 substance
kd_hyperFRQn (k_30) = 0.27 substance; kd_WC1c (k_31) = 0.135 substance; kd_WC2c (k_32) = 0.085 substance; kadd_wc1 (k_02a01) = 1.2 substance; kmax_wc2 (k_03) = 1.6 substance; kd_frq (k_09) = 2 substance; kd_wc1 (k_10) = 2.4 substance; kd_wc2 (k_11) = 2.5 substance; kp_hypoFRQn (k_21) = 0.1 substance; kout_hyperFRQn (k_18) = 0.3 substance; kd_hyperFRQc (k_29) = 0.27 substance; kout_hyperWCCn (k_19) = 0.29 substance
kdp_hyperWCCc (k_24) = 0.3 substance; kin_hypoWCCc (k_15) = 0.3 substance; kp_hypoFRQc (k_20) = 0.1 substance; kout_hypoFRQn (k_17) = 0.1 substance; kd_hyperWCCn (k_34) = 0.05 substance; kd_hyperWCCc (k_33) = 0.05 substance; kact_hypoWCCn (k_25) = 0.15 substance; kp_hypoWCCc (k_22) = 0.3 substance; on = 96; off = 120; k_VVDc (k_08) = 0.68 substance; kd_vvd_mRNA (k_12) = 6.2 substance
kd_VVDc (k_37) = 0.24 substance; kin_VVDc (k_16) = 0.3 substance; kd_VVDn (k_38) = 0.24 substance; T_light_on = 1e+07 substance; kact_L_WCC (k_26) = 0 substance; kadd_light_frq (k_01a) = 320 substance; kadd_L_wc1 (k_02a02) = 90 substance; kact_L_WCC_light = 5 substance; kd_L_WCC (k_36) = 6 substance; kadd_vvd_light_mRNA (k_04) = 800 substance; kdfrq_hypoFRQc (k_09a) = 0.356 substance; ki_wc2_transcription (k_03i) = 0.03 substance
kadd_wc2_transcription_hypoFRQn (k_03a) = 0.03 substance; k_min_wc1 (k_02) = 1.19 substance; k_WCCVVD (k_27) = 20 substance; k_dis_WCCVVD (k_28) = 1.8 substance; kd_WCCVVD (k_39) = 0.75 substance; LP = 60 substance; LP2 = 0 substance; LP3 = 0 substance

Events
- n_CYCLE: when time > 125 and frq_mRNA > frq_level_A, set cycle = cycle + 1
- light_on: when time > T_light_on, set kact_L_WCC = kact_L_WCC_light
- light_off: when time > T_light_on + LP, set kact_L_WCC = 0
- calculate_period_find_frq_level_A: when time > 125, set frq_level_A = frq_mRNA
- calculate_period_find_Y: when time > 125 and frq_mRNA > frq_level_A and cycle < 3, set Y = time
- calculate_period_find_X: when time > 125 and frq_mRNA > frq_level_A and cycle < 2, set X = time